# Nizatidine Action Pathway (SMP0000233, PW000323)

Organism: Homo sapiens
Category: Metabolite Pathway / Drug Action

## Description
Nizatidine (also known as Axid or Acinon) is a histamine H2 receptor antagonist, that can bind to histamine H2 receptor on gastric basolateral membrane, which can reduce the gastric acid response. Blocking of histamine binding to histamine H2 receptor can reduce the secretion of nocturnal and basal gastric acid.

## Reactions and transport
1. Transport: Chloride ion [Cytosol] => Chloride ion [Extracellular Space]; transporter: Chloride intracellular channel protein 2 (CLIC2)
2. Adenosine triphosphate [Cytoplasm] + Water [Cytoplasm] + Hydrogen Ion [Cytoplasm] + Potassium [Extracellular Space] => Adenosine diphosphate [Cytoplasm] + Phosphate [Cytoplasm] + Hydrogen Ion [Extracellular Space] + Potassium [Cytoplasm]; catalyst: H(+)/K(+) ATPase subunit (ATP4B, ATP4A) in Cell Membrane; EC 3.6.3.10
3. Carbon dioxide + Water => Hydrogen Ion + Hydrogen carbonate; catalyst: Carbonic anhydrase 1 (CA1); EC 4.2.1.1; in Cytoplasm
4. Transport: Hydrogen carbonate [Cytoplasm] => Hydrogen carbonate

## Regulation
Inhibition (-): Histamine H2 receptor (HRH2) [Cell Membrane]; Nizatidine inhibition of Histamine H2 Receptor; Nizatidine
Activation (+): Histamine H2 receptor (HRH2) [Cell Membrane]; Histamine Activation of Histamine H2 Receptor; Histamine [Cell Membrane]
Activation (+): Gastrin Activation of Gastrin/cholecystokinin type B receptor; Gastrin/cholecystokinin type B receptor (CCKBR) [Cell Membrane]; Gastrin (GAST) [Cell Membrane]
Activation (+): H(+)/K(+) ATPase subunit (ATP4B, ATP4A); G-Protein Signaling Cascade; Gastrin/cholecystokinin type B receptor (CCKBR)
Inhibition (-): Somatostatin receptor type 4 (SSTR4); Somatostatin inhibition of Somatostatin receptor type 4; Somatostatin (SST)
Activation (+): Muscarinic acetylcholine receptor M3 (CHRM3); Acetylcholine; Acetylcholine activation of Muscarinic acetylcholine receptor M3

## Linked pathways
Histamine Activation of Histamine H2 Receptor; Gastrin Activation of Gastrin/cholecystokinin type B receptor; Somatostatin inhibition of Somatostatin receptor type 4; Acetylcholine activation of Muscarinic acetylcholine receptor M3; G-Protein Signaling Cascade (SMP0000751) via H(+)/K(+) ATPase subunit, Muscarinic acetylcholine receptor M3, Histamine H2 receptor; Nizatidine inhibition of Histamine H2 Receptor

## Proteins
Potassium-transporting ATPase subunit beta (ATP4B, P51164); Potassium-transporting ATPase alpha chain 1 (ATP4A, P20648); Chloride intracellular channel protein 2 (CLIC2, O15247); Somatostatin receptor type 4 (SSTR4, P31391); Gastrin (GAST, P01350); Muscarinic acetylcholine receptor M3 (CHRM3, P20309); Histamine H2 receptor (HRH2, P25021); Gastrin/cholecystokinin type B receptor (CCKBR, P32239); Somatostatin (SST, P61278); Carbonic anhydrase 1 (CA1, P00915)

## Metabolites
Acetylcholine; Adenosine diphosphate; Adenosine triphosphate; Carbon dioxide; Chloride ion; Histamine; Hydrogen Ion; Hydrogen carbonate; Nizatidine; Phosphate; Potassium; Water

## References
PMID 2570417, PMID 6152495, PMID 8097411, PMID 1714721, PMID 7755641, PMID 10371214, PMID 9339381, PMID 22814392, PMID 17945253, PMID 3104879, PMID 2121614, PMID 15489334, PMID 1656976, PMID 15057823, PMID 2160952, PMID 2176086